Ortholog: beta-lactamase class A LAP
KEGG ortholog K24159
Symbol: blaLAP
EC: 3.5.2.6

Functional classification:
- KEGG Orthology (KO) > Not Included in Pathway or Brite > Unclassified: metabolism > Enzymes with EC numbers
- Enzymes > 3. Hydrolases > 3.5  Acting on carbon-nitrogen bonds, other than peptide bonds > 3.5.2  In cyclic amides > 3.5.2.6  beta-lactamase

Cross-references:
- COG: COG2367
- GO: 0008800

References:
- Poirel L et al. Novel Ambler class A beta-lactamase LAP-1 and its association with the plasmid-mediated quinolone resistance determinant QnrS1. Antimicrob Agents Chemother 51:631-7 (2007) doi:10.1128/AAC.01082-06
